Pathway: L-homocysteine biosynthesis
Organism: Pseudomonas fluorescens (strain Pf0-1)

Class: Amino-acid biosynthesis

Sub-pathway: L-homocysteine from S-adenosyl-L-homocysteine
Step 1 of 1: Adenosylhomocysteinase, gene ahcY (Pfl01_5280), UniProt Q3K5D7, EC 3.13.2.1
  S-adenosyl-L-homocysteine + H2O = L-homocysteine + adenosine [RHEA:21708]
  Cofactors: NAD(+)
  Location: Cytoplasm
  Function: May play a key role in the regulation of the intracellular concentration of adenosylhomocysteine.
  Evidence for the pathway: by sequence model
